Curated chemical-gene interactions, Comparative Toxicogenomics Database
Organism: Mus musculus

Effects on cell and tissue processes:
- [3,4,5,3',4'-pentachlorobiphenyl affects fatty acid metabolic process] which results in decreased abundance of the compound, in Liver (PMID 39197524)
- [NR1I2 protein affects fatty acid metabolic process] which affects the abundance of the compound, in Liver (PMID 38971454)
- [Palm Oil affects fatty acid metabolic process] which results in decreased abundance of the compound, in Liver (PMID 39197524)
- [Palm Oil analog affects fatty acid metabolic process] which results in decreased abundance of the compound, in Liver (PMID 39197524)
- [[Palm Oil co-treated with 3,4,5,3',4'-pentachlorobiphenyl] affects fatty acid metabolic process] which results in decreased abundance of the compound, in Liver (PMID 39197524)
- [Pregnenolone Carbonitrile affects fatty acid metabolic process] which results in increased abundance of the compound, in Liver (PMID 38971454)

Compound: docosapentaenoic acid (MeSH C026219)
